Decreased, insulin-induced gene 1 (INSIG1) protein activity leads to Increased, Sterol Regulatory Element Binding Protein 2 (SREBP2) protein expression
Key event relationship 3366, AOP-Wiki
Upstream event: Decreased, insulin-induced gene 1 (INSIG1) protein activity
Downstream event: Increased, Sterol Regulatory Element Binding Protein 2 (SREBP2) protein expression

Taxa (evidence): mammals (high)
Life stages: All life stages (moderate)
Sex: Unspecific (high)

Part of:
- Activation, Pregnane-X receptor, NR1I2 leads to increased plasma low-density lipoprotein (LDL) cholesterol via increased cholesterol synthesis (AOP 545)
- Activation, Pregnane-X receptor, NR1I2 leads to increased plasma low-density lipoprotein (LDL) cholesterol via increased PCSK9 protein expression (AOP 548)

Description:
Insulin-induced gene 1 (INSIG1) is a transmembrane protein in the endoplasmic reticulum membrane (Ouyang et al. 2020). INSIG1 has an important role in lipid synthesis regulation. At low cholesterol levels, INSIG1 has lower binding affinity for SREBP cleavage-activating protein (SCAP), allowing free SCAP to bind to Coat Protein Complex II (COPII; Ouyang et al. 2020). The SCAP-COPII complex enables Sterol Regulatory Element Binding Protein (SREBPs) to move through the endoplasmic reticulum to the Golgi, where membrane-bound transcription factor site-1-protease (S1P) and site-2-protease (S2P) enable proteolytic processing that allows SREBPs to enter the nucleus (Yabe et al. 2002; Yang et al. 2002). In the nucleus, SREBP2 increase gene expression for enzymes involved in cholesterol synthesis (Ouyang et al. 2020; Itkonen et al., 2023). At high cholesterol levels, INSIG1 binds to SCAP, competitively inhibiting the ability of SCAP to bind to COPII (Ouyang et al. 2020). SREBPs are retained in the endoplasmic reticulum rather than being transferred to the Golgi, reducing levels of cholesterol synthesis (Ouyang et al. 2020; Itkonen et al., 2023).

Evidence collection:
This Key Event Relationship was developed as part of an Environmental Protection Agency effort to represent putative AOPs from peer-reviewed literature which were heretofore unrepresented in the AOP-Wiki. Itkonen et al. (2023) focused on identifying Adverse Outcome Pathways that linked PXR activation to increased level of plasma low-density lipoprotein (LDL) cholesterol through review of existing literature, and provided initial network analysis.
Cited empirical studies are focused on decreased INSIG1 and resulting increased SREBP2 gene and protein expression in mammals, in support of development of AOP 545 for Itkonen et al. (2023) content.
Authors of KER 3366 did a further evaluation of published peer-reviewed literature to provide additional evidence in support of the key event relationship.

Biological plausibility:
Insulin-induced gene 1 (INSIG1) and Sterol Regulatory Element Binding Protein-2 (SREBP2) have been studied in a variety of gene-knockout, gene transfection, and diet studies designed to disrupt maintenance of lipid homeostasis in laboratory mammals. Evidence from gene expression and protein expression studies show a consistent response in decrease of INSIG1 activity leading to an increase in Sterol Regulatory Element Binding Protein-2 (SREBP2) activity. In addition, study of cholesterol and lipid levels, as well as proteins SREBP cleavage-activating protein (SCAP) and Coat Protein Complex II (COPII), help to understand the mechanism for regulation of cholesterol synthesis in this key event relationship.

Empirical evidence:
Species | Duration | Dose | Decreased INSIG1 activity? | Increased SREBP2 activity? | Summary | Citation
Human and laboratory mammal genes transfected into Chinese hamster (Cricetulus griseus) | 3 days | Various gene transfection combinations. | yes | yes | Chinese hamster ovary cell experiments with various gene transfections to examine the relationship among INSIG1, SCAP, SREBP2 loci confirmed that decreased INSIG1 protein activity led to increased SREBP2 protein activity via decreased SCAP binding per immunoblot. | Yabe et al. (2002); Yang et al. (2002)
Mouse (Mus musculus) | 2.5 days | Gene knockout study, high fat 2.0 % cholesterol diet | yes | yes | Mice with knockout INSIG1 gene had decreased INSIG1 protein expression leading to increased SREBP2 protein expression per immunoblot. | Engelking et al. (2005)
Human and laboratory mammal genes transfected into Chinese hamster (Cricetulus griseus) | 24 hours | Various gene transfection combinations. | yes | yes | Chinese hamster ovary cell experiments with various gene transfection, as INSIG1 protein expression decreased, SREBP2 protein expression increased per immunoblot. | Gong et al. (2006)
Mouse (Mus musculus | 20 weeks | Gene knockout study | yes | yes | Mice with knockout INSIG1 gene had 91-99 percent decreased gene expression to wild-type mice, leading to statistically significant increase in SREBP2 protein expression versus wild-type mice. | MacFarlaine et al. (2014)
Mouse (Mus musculus) | 16 weeks | 60% calories from fat (High fat diet) for 15 weeks, 50 mg/kg pregnenolone-16α-carbonitrile. | yes | yes | 6 week old C57BL/6 N mice had statistically significant decrease in INSIG1 gene expression and lower but not significant INSIG1 protein expression, leading to statistically significant increase in SREBP2 gene and protein expression. | Karpale et al. (2021)

Taxonomic applicability:
Life Stage: All life stages.
Sex: Applies to both males and females.
Taxonomic: Primarily studied in humans and laboratory rodents.

References:
Engelking, L.J., Liang, G., Hammer, R.E., Takaishi, K., Kuriyama, H., Evers, B.M., Li, W.-P., Horton, J.D., Goldstein, J.L., and Brown, M.S. 2005. Schoenheimer effect explained — feedback regulation of cholesterol synthesis in mice mediated by Insig proteins. The Journal of Clinical Investigation 115(9): 2489–2498.
Gong, Y., Lee, J.N., Lee, P.C.W., Goldstein, J.L., Brown, M.S., and Ye, J. 2006. Sterol-regulated ubiquitination and degradation of Insig-1 creates a convergent mechanism for feedback control of cholesterol synthesis and uptake. Cell Metabolism 3: 15–24.
Itkonen, A., Hakkola, J., and Rysa, J. 2023. Adverse outcome pathway for pregnane X receptor‑induced
Hypercholesterolemia. Archives of Toxicology 97: 2861–2877.
Karpale, M. Karajamaki, A.J., Kummu, O., Gylling, H., Hyotylainen, T., Oresic, M., Tolonen, A., Hautajarvi, H., Savolainen, M.J., Ala-Korpela, M., Hukkanen, J., and Hakkola, J. 2021. Activation of pregnane X receptor induces atherogenic lipids and PCSK9 by a SREBP2-mediated mechanism. British Journal of Pharmacology 178: 2461–2481.
MacFarlaine, M.R., Liang, G., and Engelking, L.J. 2014. Insig proteins mediate feedback inhibition of cholesterol synthesis in the intestine. The Journal of Biological Chemistry 289(4): 2148-2156.
Ouyang, S., Mo, Z., Sun, S., Yin, K., and Lv, Y. 2020. Emerging role of Insig-1 in lipid metabolism and lipid disorders. Clinica Chimica Acta 508: 206–212.
Yabe, D., Brown, M.S., and Goldstein, J.L. 2002. Insig-2, a second endoplasmic reticulum protein that binds SCAP and blocks export of sterol regulatory element-binding proteins. Proceedings of the National Academy of Sciences 99(20): 12753–12758.
Yang, T., Espenshade, P.J., Wright, M.E., Yabe, D., Gong, Y., Aebersold, R., Goldstein, J.L., and Brown, M.S. 2002. Crucial step in cholesterol homeostasis: sterols promote binding of SCAP to INSIG-1, a membrane protein that facilitates retention of SREBPs in ER. Cell 110: 489–500.
NOTE: Italics indicate edits from John Frisch October 2024.